Pathway: propanoyl-CoA degradation
Organism: Porphyromonas gingivalis (strain ATCC BAA-308 / W83)

Class: Metabolic intermediate metabolism

Sub-pathway: succinyl-CoA from propanoyl-CoA
Step 3 of 3: Methylmalonyl-CoA mutase small subunit, gene mutA (PG_1656), UniProt Q59676, EC 5.4.99.2
  (R)-methylmalonyl-CoA = succinyl-CoA [RHEA:22888]
  Cofactors: adenosylcob(III)alamin
  Function: Catalyzes the isomerization of succinyl-CoA to methylmalonyl-CoA during synthesis of propionate from tricarboxylic acid-cycle intermediates.
